# 2-Furoyl-CoA
KEGG compound C00845

## Properties
- Formula: C26H38N7O18P3S
- Exact mass: 861.1207
- Mol weight: 861.60

## Reactions
- ATP + 2-Furoate + CoA <=> AMP + Diphosphate + 2-Furoyl-CoA (R02986, EC 6.2.1.31)
- 2-Furoyl-CoA + Acceptor + H2O <=> S-(5-Hydroxy-2-furoyl)-CoA + Reduced acceptor (R02987, EC 1.3.99.8)

## Pathways
- Furfural degradation (map00365)
- Metabolic pathways (map01100)
- Microbial metabolism in diverse environments (map01120)

## Cross-references
- PubChem: 4102
- ChEBI: 15474
- J-GLOBAL: J2.730.859G
